Automatic matches of the figure's words to Homo sapiens gene names (unchecked): HMOX2

Caption: The upper styrene degradation pathway is initiated by the FAD-dependent epoxidation of styrene to (S)-styrene oxide. FAD is recycled by a NADH-dependent oxidoreductase StyB. StyA is usually part of a gene cluster that allows further degradation via a “classical” (A) or glutathione-dependent (B) pathway to the central intermediate phenylacetic acid, which is funneled via several steps into the TCA cycle.
Paper: Two-Component FAD-Dependent Monooxygenases: Current Knowledge and Biotechnological Opportunities. Thomas Heine, et al. Biology (Basel). 2018 Sep;7(3):42. PMC6165268, Scheme 3
Pathway figure: The upper styrene degradation pathway is initiated by the FAD-dependent epoxidation of styrene to (S)-styrene oxide
